Organism: Lactobacillus johnsonii (strain CNCM I-12250 / La1 / NCC 533)

Member: D-alanyl carrier protein, gene dltC (LJ_1782), UniProt P61399
  Location: Cytoplasm
  Function: Carrier protein involved in the D-alanylation of lipoteichoic acid (LTA). The loading of thioester-linked D-alanine onto DltC is catalyzed by D-alanine--D-alanyl carrier protein ligase DltA. The DltC-carried D-alanyl group is further transferred to cell membrane phosphatidylglycerol (PG) by forming an ester bond, probably catalyzed by DltD. D-alanylation of LTA plays an important role in modulating the properties of the cell wall in Gram-positive bacteria, influencing the net charge of the cell wall.
  Evidence for the pathway: by sequence model

Pathway: lipoteichoic acid biosynthesis (cell wall biogenesis) in Lactobacillus johnsonii (strain CNCM I-12250 / La1 / NCC 533).
